Organism: Roseovarius nubinhibens ISM
Source: RegPrecise 3
Regulator type: RNA regulatory element
Size: 1 genes in 1 operons
Method: comparative genomics reconstruction; positions are relative to the first gene's start codon

Regulated operons:
- COG4125. Element: CATGCGAGGACGACC... at -76 (score 26). Genes: COG4125 (ISM_07275): Predicted membrane protein.

Regulon: mini-ykkC regulon
Biological process: Multidrug resistance
Regulator family: RF01068
Regulog: mini-ykkC - Rhodobacterales
